Relations between molecules in a Homo sapiens pathway from Biofactoid.
The pairs below are inferred automatically from reactions and complexes. Any citations are for those, not for the pair itself.

ULK1 controls phosphorylation of BNIP3 [PMID 23209295, 34654847].

Genes (2): BNIP3, ULK1

Pathway: ULK1 promotes mitophagy via phosphorylation and stabilization of BNIP3.